# secreted effector protein SseB
KEGG ortholog K15344
Symbol: sseB

[Functional classification]
  KEGG Orthology (KO) > Brite Hierarchies > Protein families: signaling and cellular processes > Transporters
  Transporters > Other transporters > Pores ion channels

[Cross-references]
  TC: 1.C.36.5

[References]
  Nikolaus T et al. SseBCD proteins are secreted by the type III secretion system of Salmonella pathogenicity island 2 and function as a translocon. J Bacteriol 183:6036-45 (2001) PMID:11567004
